Organism: Anoxybacillus flavithermus WK1
Source: RegPrecise 3
Regulator type: RNA regulatory element
Size: 1 genes in 1 operons
Method: comparative genomics reconstruction; positions are relative to the first gene's start codon

Regulated operons:
Operon serS
  Element: AAAAAGCGATGACAG... at -263 (score 143)
  serS (Aflv_0013): Seryl-tRNA synthetase (EC 6.1.1.11)

Regulon: T-box(Ser) regulon
Biological process: Amino acid metabolism
Effector: Ser-tRNA
Regulator family: RF00230
Regulog: T-box(Ser) - Bacillales
